# C1x-C2x:*-*:C1y+C2x-C1y+C2x; C2y-C1z:*-C6a:C1b+C2x+C2x-C1b+C2x+C2x
KEGG reaction class RC03316 (atom-type changes at the reaction centre, the different atoms and the matched atoms)

Substrate-product pairs:
* Prephenate / 3-[(4R)-4-Hydroxycyclohexa-1,5-dien-1-yl]-2-oxopropanoate

Reactions:
* Prephenate <=> 3-[(4R)-4-Hydroxycyclohexa-1,5-dien-1-yl]-2-oxopropanoate + CO2 (R10934)
